L-histidine biosynthesis in Clostridium tetani (strain Massachusetts / E88)

Class: Amino-acid biosynthesis

Sub-pathway: L-histidine from 5-phospho-alpha-D-ribose 1-diphosphate
Step 2 of 9: Phosphoribosyl-ATP pyrophosphatase, gene hisE (CTC_00432), UniProt Q898L3, EC 3.6.1.31
  1-(5-phospho-beta-D-ribosyl)-ATP + H2O = 1-(5-phospho-beta-D-ribosyl)-5'-AMP + diphosphate + H(+) [RHEA:22828]
  Location: Cytoplasm
